Roflumilast
Mus musculus, Comparative Toxicogenomics Database, MeSH C424423

Interactions in context:
- Roflumilast inhibits the reaction [[Vehicle Emissions results in increased abundance of Particulate Matter] which results in decreased expression of AQP5 mRNA] (PMID 31301536)
- Roflumilast inhibits the reaction [[Vehicle Emissions results in increased abundance of Particulate Matter] which results in decreased expression of CFTR mRNA] (PMID 31301536)
- Roflumilast inhibits the reaction [[Vehicle Emissions results in increased abundance of Particulate Matter] which results in decreased expression of CFTR protein] (PMID 31301536)
- Roflumilast inhibits the reaction [Hypochlorous Acid results in increased expression of COL1A1 mRNA] (PMID 39197814)
- Roflumilast inhibits the reaction [Hypochlorous Acid results in increased expression of COL1A1 protein] (PMID 39197814)
- Roflumilast inhibits the reaction [Hypochlorous Acid results in increased expression of FN1 protein] (PMID 39197814)
- Roflumilast inhibits the reaction [Hypochlorous Acid results in increased phosphorylation of MAPK1 protein] (PMID 39197814)
- Roflumilast inhibits the reaction [Hypochlorous Acid results in increased phosphorylation of MAPK3 protein] (PMID 39197814)
- Roflumilast inhibits the reaction [Hypochlorous Acid results in increased expression of PDE4B protein alternative form] (PMID 39197814)
- Roflumilast inhibits the reaction [Hypochlorous Acid results in increased phosphorylation of SMAD3 protein] (PMID 39197814)
- Roflumilast inhibits the reaction [Hypochlorous Acid results in increased expression of TGFB1 mRNA] (PMID 39197814)

Effects on cell and tissue processes:
- Roflumilast inhibits the reaction [Hypochlorous Acid results in increased cell population proliferation], in Myofibroblasts (PMID 39197814)
